CTBP1 (Homo sapiens): relations recorded in PhosphoSitePlus

CTBP1 has its phosphorylation controlled by HIPK2 [PMID 14567915, 15708980, 16984892, 24275569, 27281782]; MAPK8 [PMID 14567915, 15708980, 16984892, 24275569, 27281782]; PAK1 [PMID 12872159, 18184656, 18354494, 23291169, 27251275]; PAK6 [PMID 12872159, 18184656, 23186163, 23291169, 27251275]; PRKAA1 [PMID 12872159, 18184656, 23291169, 27251275]; PRKACA [PMID 18184656].